gna12a (ZFIN:ZDB-GENE-050221-1)
Organism: Danio rerio
Type: Gene Ontology causal activity model

Annotated activities:
- gna12a acts causally upstream of or within regulation of actin cytoskeleton organization [PMID 19307601]
- gna12a acts causally upstream of or within cell migration involved in gastrulation [PMID 15928205]
- gna12a acts causally upstream of or within cell migration involved in heart development [PMID 23318642]
- gna12a acts causally upstream of or within unidimensional cell growth [PMID 15928205]
- gna12a acts causally upstream of or within gastrulation with mouth forming second [PMID 15928205]
- gna12a acts causally upstream of or within epiboly involved in gastrulation with mouth forming second [PMID 19307601]
- gna12a acts causally upstream of or within myelination of posterior lateral line nerve axons [PMID 29367382]
- gna12a acts causally upstream of or within stress fiber assembly [PMID 15928205]
- gna12a acts causally upstream of or within oligodendrocyte development [PMID 25607772]
- gna12a acts causally upstream of or within negative regulation of cell-cell adhesion mediated by cadherin [PMID 19307601]
- gna12a acts causally upstream of or within Rho protein signal transduction [PMID 15928205]